Organism: Homo sapiens
Source: DisGeNet, disease

Members (18):
AK2, BDNF, CACNA1D, CLDN14, ESPN, GJB2, GJB3, JAG1, MITF, OTOF, PAX3, PCDH15, PJVK, POLD1, SERAC1, SLC26A5, SMAD4, TMTC2

Category: Deaf Mutism